Text mining of the figure suggests these Homo sapiens genes: TSC2, TSC1, RHEB

Caption: PI3K/mTOR pathway and regulation of eIF4F complex. (A) PI3K and its downstream effectors AKT and mTOR are activated by many extracellular stimuli. The serine/threonine protein kinase mTOR forms, by association with several binding partners (mLST8, Raptor/Rictor, and mSIN1), 2 distinct complexes mTORC1 and mTORC2. mTORC2 activation leads to actin regulation and cytoskeleton organization, while mTORC1 allows the cap-dependent translation through the 4E-BPs phosphorylation, resulting in the dissociation of these proteins from eIF4E. PI3K pathway dysregulation results in an altered proliferation, carcinogenesis, and angiogenesis. (B) The cap-binding protein eIF4E is released by 4E-BPs as a result of its phosphorylation by mTORC1, allowing eIF4F complex formation and thus permitting translation of eIF4E-sensitive mRNAs.
Paper: Targeting mTOR and eIF4E: a feasible scenario in ovarian cancer therapy. Alice Romagnoli, et al. Cancer Drug Resist. 2021;4(3):596-606. PMC9094073, F1
Pathway figure: Targeting mTOR and eIF4E: a feasible scenario in ovarian cancer therapy
